DOCK4: pathway-derived functional interactions
Reactome functional interaction network. Organism: Homo sapiens.

- DOCK4 is functionally linked, without direction, to [same complex, shared input] PDGFB, PDGFRB, RHOG.
- DOCK4 is functionally linked, without direction, to [same complex] DNM2, GRB2.